Mimiviridae putative ATP-dependent DNA helicase
KEGG ortholog K26903

Functional classification
- KEGG Orthology (KO) > Not Included in Pathway or Brite > Unclassified: genetic information processing > Viral proteins
